Regulon: EutR regulon
Organism: Rhizobium leguminosarum bv. viciae 3841
Source: RegPrecise 3
Regulator type: Transcription factor
Size: 14 genes in 3 operons
Method: comparative genomics reconstruction; positions are relative to the first gene's start codon
Biological process: Ectoine utilization
Regulator family: GntR/MocR
Regulator locus tag: pRL120046
Regulog: EutR - Rhizobiales

Regulated operons:
- EutR. Site: ATTGAACTGATTTTCA at -30 (score 3.9). Genes: EutR (pRL120046): Transcriptional regulator of GntR family with aminotransferase-like domain.
- doeX-doeC-doeD-COG604 (Qor). Site: TGAAAATCAGTTCAAT at -87 (score 3.9). Genes: doeX (pRL120045): Transcriptional regulator, AsnC family; doeC (pRL120044): Succinate-semialdehyde dehydrogenase [NADP+] (EC 1.2.1.16); doeD (pRL120043): Gamma-aminobutyrate:alpha-ketoglutarate aminotransferase (EC 2.6.1.19); COG604 (Qor) (pRL120042): Quinone oxidoreductase (EC 1.6.5.5)/alcohol dehydrogenase.
- ehuA-ehuB-ehuC-ehuD-eutA-eutB-eutC-eutD-eutE. Sites: ATTGTCATGATATTAT at -88 (score 3.1); ATTGACATGATTTTGA at -65 (score 4). Genes: ehuA (pRL120047): ectoine/hydroxyectoine ABC transporter, ATP-binding protein; ehuB (pRL120048): ectoine/hydroxyectoine ABC transporter, solute-binding protein; ehuC (pRL120049): ectoine/hydroxyectoine ABC transporter, permease protein EhuC; ehuD (pRL120050): ectoine/hydroxyectoine ABC transporter, permease protein EhuD; eutA (pRL120051): ectoine utilization protein, pyridoxal-5'-phosphate-dependent decarboxylase/isomerase; eutB (pRL120052): ectoine utilization protein, threonine dehydratase (EC 4.3.1.19); eutC (pRL120053): ectoine utilization protein EutC; eutD (pRL120054): ectoine utilization protein EutD, dipeptidase; eutE (pRL120055): ectoine utilization protein EutE, deacylase.
